Candidate Homo sapiens genes, from OCR of the figure and alias matching: MAPK8, MAPK9, MAPK3, IKBKG, MAPK12, MAPK1, CHUK, MAPK14, NFKB1, MAPK10, MAPK13, IKBKB, MAPK11, KEAP1

Caption: Multi-target interaction of chalcones on cross-talk between Nrf2 and NF-κB response pathways involved in inflammation. Nrf2, Nuclear factor erythroid 2-related factor 2; Keap1, Kelch-like ECH-associated protein 1; ARE, antioxidant response element; P, phosphate; ERK1/2, extracellular signal-regulated kinase; JNK, c-Jun N-terminal kinase; p38-MAPK, p38-mitogen activated protein kinase; NF-κB, nuclear factor-κB; IκBα, nuclear κ-B inhibitor; IKK, IκB kinase.
Paper: The Keap1/Nrf2-ARE Pathway as a Pharmacological Target for Chalcones. Matheus de Freitas Silva, et al. Molecules. 2018 Jul;23(7):1803. PMC6100069, F3
Pathway figure: Multi-target interaction of chalcones on cross-talk between Nrf2 and NFKB response pathways involved in inflammation
